Organism: Arabidopsis thaliana (Mouse-ear cress)

Member: Cellulose synthase A catalytic subunit 1 [UDP-forming], gene CESA1 (At4g32410), UniProt O48946, EC 2.4.1.12
  [(1->4)-beta-D-glucosyl](n) + UDP-alpha-D-glucose = [(1->4)-beta-D-glucosyl](n+1) + UDP + H(+) [RHEA:19929] PMID:11901167, PMID:12481071
  Cofactors: Zn(2+), Mn(2+)
  Location: Cell membrane; Multi-pass membrane protein
Member: Probable cellulose synthase A catalytic subunit 10 [UDP-forming], gene CESA10 (At2g25540), UniProt Q9SKJ5, EC 2.4.1.12
  [(1->4)-beta-D-glucosyl](n) + UDP-alpha-D-glucose = [(1->4)-beta-D-glucosyl](n+1) + UDP + H(+) [RHEA:19929]
  Cofactors: Mn(2+), Zn(2+)
  Location: Cell membrane; Multi-pass membrane protein
  Function: Probable catalytic subunit of cellulose synthase terminal complexes ('rosettes'), required for beta-1,4-glucan microfibril crystallization, a major mechanism of the cell wall formation.
Member: Cellulose synthase A catalytic subunit 2 [UDP-forming], gene CESA2 (At4g39350), UniProt O48947, EC 2.4.1.12
  [(1->4)-beta-D-glucosyl](n) + UDP-alpha-D-glucose = [(1->4)-beta-D-glucosyl](n+1) + UDP + H(+) [RHEA:19929]
  Cofactors: Mn(2+), Zn(2+)
  Location: Cell membrane; Multi-pass membrane protein
Member: Cellulose synthase A catalytic subunit 3 [UDP-forming], gene CESA3 (At5g05170), UniProt Q941L0, EC 2.4.1.12
  [(1->4)-beta-D-glucosyl](n) + UDP-alpha-D-glucose = [(1->4)-beta-D-glucosyl](n+1) + UDP + H(+) [RHEA:19929] PMID:12713541
  Cofactors: Zn(2+), Mn(2+)
  Location: Cell membrane; Multi-pass membrane protein. Golgi apparatus membrane; Multi-pass membrane protein
Member: Cellulose synthase A catalytic subunit 4 [UDP-forming], gene CESA4 (At5g44030), UniProt Q84JA6, EC 2.4.1.12
  [(1->4)-beta-D-glucosyl](n) + UDP-alpha-D-glucose = [(1->4)-beta-D-glucosyl](n+1) + UDP + H(+) [RHEA:19929]
  Cofactors: Zn(2+), Mn(2+)
  Location: Cell membrane; Multi-pass membrane protein
  Function: Catalytic subunit of cellulose synthase terminal complexes ('rosettes'), required for beta-1,4-glucan microfibril crystallization, a major mechanism of the cell wall formation. Involved in the secondary cell wall formation. Required for the xylem cell wall thickening.
Member: Cellulose synthase A catalytic subunit 5 [UDP-forming], gene CESA5 (At5g09870), UniProt Q8L778, EC 2.4.1.12
  [(1->4)-beta-D-glucosyl](n) + UDP-alpha-D-glucose = [(1->4)-beta-D-glucosyl](n+1) + UDP + H(+) [RHEA:19929]
  Cofactors: Zn(2+), Mn(2+)
  Location: Cell membrane; Multi-pass membrane protein
  Function: Catalytic subunit of cellulose synthase terminal complexes ('rosettes'), required for beta-1,4-glucan microfibril crystallization, a major mechanism of the cell wall formation.
Member: Cellulose synthase A catalytic subunit 6 [UDP-forming], gene CESA6 (At5g64740), UniProt Q94JQ6, EC 2.4.1.12
  [(1->4)-beta-D-glucosyl](n) + UDP-alpha-D-glucose = [(1->4)-beta-D-glucosyl](n+1) + UDP + H(+) [RHEA:19929] PMID:11148287
  Cofactors: Zn(2+), Mn(2+)
  Location: Cell membrane; Multi-pass membrane protein
  Function: Catalytic subunit of cellulose synthase terminal complexes ('rosettes'), required for beta-1,4-glucan microfibril crystallization, a major mechanism of the cell wall formation. Involved in the primary cell wall formation. The presence of each protein CESA1 and CESA6 is critical for cell expansion. The hypocotyl elongation is based on a CESA6-dependent cell elongation in dark and a CESA6-independent cell elongation in light. The transition between these two mechanisms requires photosynthesis and PHYB, but not CRY1. The CESA6-dependent cell elongation seems to be independent of gibberellic acid, auxin and ethylene. May be involved in sensitivity to isoxaben. Associates with and moves along cortical microtubules for the process of cellulose deposition.
Member: Cellulose synthase A catalytic subunit 7 [UDP-forming], gene CESA7 (At5g17420), UniProt Q9SWW6, EC 2.4.1.12
  [(1->4)-beta-D-glucosyl](n) + UDP-alpha-D-glucose = [(1->4)-beta-D-glucosyl](n+1) + UDP + H(+) [RHEA:19929]
  Cofactors: Zn(2+), Mn(2+)
  Location: Cell membrane; Multi-pass membrane protein
Member: Cellulose synthase A catalytic subunit 8 [UDP-forming], gene CESA8 (At4g18780), UniProt Q8LPK5, EC 2.4.1.12
  [(1->4)-beta-D-glucosyl](n) + UDP-alpha-D-glucose = [(1->4)-beta-D-glucosyl](n+1) + UDP + H(+) [RHEA:19929]
  Cofactors: Zn(2+), Mn(2+)
  Location: Cell membrane; Multi-pass membrane protein
  Function: Catalytic subunit of cellulose synthase terminal complexes ('rosettes'), required for beta-1,4-glucan microfibril crystallization, a major mechanism of the cell wall formation. Involved in the secondary cell wall formation. Required for the xylem cell wall thickening.
Member: Probable cellulose synthase A catalytic subunit 9 [UDP-forming], gene CESA9 (At2g21770), UniProt Q9SJ22, EC 2.4.1.12
  [(1->4)-beta-D-glucosyl](n) + UDP-alpha-D-glucose = [(1->4)-beta-D-glucosyl](n+1) + UDP + H(+) [RHEA:19929]
  Cofactors: Mn(2+), Zn(2+)
  Location: Cell membrane; Multi-pass membrane protein
  Function: Probable catalytic subunit of cellulose synthase terminal complexes ('rosettes'), required for beta-1,4-glucan microfibril crystallization, a major mechanism of the cell wall formation.

Pathway: plant cellulose biosynthesis (glycan metabolism) in Arabidopsis thaliana (Mouse-ear cress).
